Organism: Saccharomyces cerevisiae S288C
EC: 2.7.6.2
General function: Involved in thiamine diphosphokinase activity
Specific function: Essential protein, it is the only enzyme in yeast capable of synthesizing thiamine pyrophosphate (TPP)

Reactions
Thiamine + Adenosine triphosphate => hydron + Adenosine monophosphate + Thiamine pyrophosphate
Adenosine triphosphate + Thiamine => Adenosine monophosphate + thiamine(1+) diphosphate(1-) + hydron
Adenosine triphosphate + thiamine(1+) diphosphate(1-) => Thiamine triphosphate + ADP

Pathways
Vitamin B1/Thiamine metabolism (PW002486); Thiamine metabolism (ec00730)

Metabolites
Adenosine monophosphate; Adenosine triphosphate; Thiamine; Thiamine pyrophosphate; Thiamine triphosphate; hydron; ADP

Gene Ontology
Function: adenyl nucleotide binding; adenyl ribonucleotide binding; ATP binding; catalytic activity; diphosphotransferase activity; transferase activity; thiamin diphosphokinase activity; transferase activity, transferring phosphorus-containing groups; binding; nucleoside binding; purine nucleoside binding
Process: cellular aromatic compound metabolic process; cofactor metabolic process; coenzyme metabolic process; coenzyme biosynthetic process; metabolic process; thiamin diphosphate biosynthetic process; thiamin and derivative metabolic process; thiamin metabolic process; cellular metabolic process

References
PMID 8394343, PMID 9200815, PMID 9169874, PMID 14562106, PMID 11435118

Protein: Thiamine pyrophosphokinase (THI80, YOR143C, UniProt P35202); also called TPK, Thiamine kinase